Pathway figure: Regulators of HR repair as potential therapeutic targets
Paper: Regulators of homologous recombination repair as novel targets for cancer treatment. Małgorzata Krajewska, et al. Front Genet. 2015;6:96. PMC4367534, F2
Candidate Homo sapiens genes, from OCR of the figure and alias matching: ATM, ATR, CDK1, BRCA2, BLM, RBMX, RAD51, PLK1, CDC5L, PLK3, EGFR, BRCA1, IGF1R, IRS1
Candidate Mus musculus genes, from OCR of the figure and alias matching: Atm, Atr, Cdk1, Brca2, Blm, Rbmx, Rad51, Plk1, Cdc5l, Plk3, Egfr, Brca1, Igf1r

Caption: Regulators of HR repair as potential therapeutic targets. Based on literature and the GSEA performed in this report, an overview is provided on the various cellular pathways that regulate HR repair. For each pathway, the responsible component is highlighted along with its substrate within HR. Green arrows indicate stimulatory interactions, red bars indicate inhibitory interactions, and black arrows indicate interactions with unclear effect.
